# References for The pH-dependent Enzyme-responsive ProCarrier (ErPC) Family (TC 2.B.110)

Choi, Y.R., B. Lee, J. Park, W. Namkung, and K.S. Jeong. (2016). Enzyme-Responsive Procarriers Capable of Transporting Chloride Ions across Lipid and Cellular Membranes. J. Am. Chem. Soc. 138: 15319-15322.